CTP biosynthesis via de novo pathway in Mesoplasma florum (strain ATCC 33453 / NBRC 100688 / NCTC 11704 / L1) (Acholeplasma florum)

Class: Pyrimidine metabolism

Sub-pathway: UDP from UMP (UMPK route)
Step 1 of 1: Uridylate kinase, gene pyrH (Mfl556), UniProt Q6F0Q9, EC 2.7.4.22
  UMP + ATP = UDP + ADP [RHEA:24400]
  Regulation: Inhibited by UTP.
  Location: Cytoplasm
  Function: Catalyzes the reversible phosphorylation of UMP to UDP.
  Evidence for the pathway: by sequence model

Sub-pathway: CTP from UDP
Step 2 of 2: CTP synthase, gene pyrG (Mfl648), UniProt Q6F0G9, EC 6.3.4.2
  UTP + L-glutamine + ATP + H2O = CTP + L-glutamate + ADP + phosphate + 2 H(+) [RHEA:26426]
  L-glutamine + H2O = L-glutamate + NH4(+) [RHEA:15889]
  UTP + NH4(+) + ATP = CTP + ADP + phosphate + 2 H(+) [RHEA:16597]
  Regulation: Allosterically activated by GTP, when glutamine is the substrate; GTP has no effect on the reaction when ammonia is the substrate. The allosteric effector GTP functions by stabilizing the protein conformation that binds the tetrahedral intermediate(s) formed during glutamine hydrolysis. Inhibited by the product CTP, via allosteric rather than competitive inhibition.
  Evidence for the pathway: by sequence model
